Complex: TERF2-RAP1 complex
Species: Homo sapiens
Database: CORUM
Description: This complex is responsible for proper maintenance of telomere length and structure.
Functions: DNA binding; nucleus; DNA damage response; chromosome organization
Purification: anti tag coimmunoprecipitation
Reference: PMID 15383534

Subunits (7):
- MRE11 (MRE11 double strand break repair nuclease): Double-strand break repair protein MRE11
- RAD50 (RAD50 double strand break repair protein): DNA repair protein RAD50
- TERF2 (telomeric repeat binding factor 2): Telomeric repeat-binding factor 2
- TERF2IP (TERF2 interacting protein): Telomeric repeat-binding factor 2-interacting protein 1
- TINF2 (TERF1 interacting nuclear factor 2): TERF1-interacting nuclear factor 2
- XRCC5 (X-ray repair cross complementing 5): X-ray repair cross-complementing protein 5
- XRCC6 (X-ray repair cross complementing 6): X-ray repair cross-complementing protein 6
